Gene cluster studied by experiment.
Organism: Bacteroides ovatus
Genome: DS264583.1, 286501-307432
Loci: bacova_04385-bacova_04394
Evidence: qRT-PCR
PMID: 26112186

Genes in order:

BACOVA_04384, 1-19 (+): hypothetical protein
BACOVA_04385, 1-2136 (-): CAZyme, GH67
BACOVA_04386, 2302-3279 (-): CAZyme, GH43_1
BACOVA_04387, 3306-4436 (-): CAZyme, GH10
BACOVA_04388 (gph), 4476-5891 (-): transporter, TC 2.A.2.3.2
BACOVA_04389, 5908-7686 (-): CAZyme, CE20 + CE20
BACOVA_04390, 7899-10121 (-): CAZyme, CBM4 + GH10
BACOVA_04391, 10146-11549 (-): hypothetical protein
BACOVA_04392, 11564-13210 (-): SusD family protein
BACOVA_04393, 13230-16403 (-): transporter, TC 1.B.14.6.1
BACOVA_04394, 16799-20932 (+): transcription factor, HTH_AraC,HTH_AraC,HTH_AraC,DBD-SUPERFAMILY + 0036286,DBD-SUPERFAMILY + 0035607,DBD-SUPERFAMILY + 0035607

This is arabinoxylan degradation locus of Bacteroides ovatus (PUL0045).